Malonyl-CoA biosynthesis in Chlamydia trachomatis serovar L2 (strain ATCC VR-902B / DSM 19102 / 434/Bu)

Class: Lipid metabolism

Sub-pathway: malonyl-CoA from acetyl-CoA
Step 1 of 1: Acetyl-coenzyme A carboxylase carboxyl transferase subunit alpha, gene accA (CTL0517), UniProt B0B7I1, EC 2.1.3.15
  N(6)-carboxybiotinyl-L-lysyl-[protein] + acetyl-CoA = N(6)-biotinyl-L-lysyl-[protein] + malonyl-CoA [RHEA:54728]
  Location: Cytoplasm
  Evidence for the pathway: by sequence model
